Pathway figure: A schematic illustration presenting a model for the increased lifespan and healthspan of gcy-35(−);npr-1(−) animals
Paper: Can oxygen anosmia extend lifespan?. Rachel Abergel, et al. Aging (Albany NY). 2017 Nov;9(11):2241-2242. PMC5723683, F1
Candidate Caenorhabditis elegans genes, from OCR of the figure and alias matching: gcy-33, gcy-36, gcy-31, gcy-35, hif-1

Caption: A schematic illustration presenting a model for the increased lifespan and healthspan of gcy-35(−);npr-1(−) animals. In the absence of gcy-35, the O2-sensing neurons AQR, PQR, and URX are not activated by O2. Our data suggest that GCY-31 and GCY-33 activate a HIF-1-dependent signalling pathway in which neuropeptide and neurotransmitter induce defence responses against bacteria and UV damage in remote tissues. Therefore, although the worm is in a hyperoxic environment, it can benefit from defences activated by hypoxia signalling. The question mark represents our uncertainty about the tissues/cells in which HIF-1 activity is required.
